# hsa-miR-501-5p

Organism: Homo sapiens
Source: miRTarBase
Content: experimentally tested microRNA to target interactions; genes are those of the organism named

Repressed targets with strong evidence (5):
- SMAD3 (SMAD family member 3): Microarray, qRT-PCR, Western blotting (site GUUUUGUGUUUUUCCAAAGGAUA); PMID 33968296
- LAMTOR5 (late endosomal/lysosomal adaptor, MAPK and MTOR activator 5): Luciferase reporter assay, qRT-PCR, Western blot (site CAAGAUGUUAGUAAGAAAGGAUG); PMID 23266610
- GSK3B (glycogen synthase kinase 3 beta): Luciferase reporter assay, qRT-PCR, Western blot; PMID 27846906
- DKK1 (dickkopf Wnt signaling pathway inhibitor 1): Luciferase reporter assay, qRT-PCR, Western blot; PMID 27846906
- NKD1 (NKD inhibitor of Wnt signaling pathway 1): Luciferase reporter assay, qRT-PCR, Western blot; PMID 27846906

Weak evidence from CLASH, PMID 23622248 (9):
CDC6 EEF1A1 GAPDH HDGF HSP90AA1 HSP90AB1 RPS19 SFXN1 TAF15

Weak evidence from HITS-CLIP, PMID 19536157 (8):
ASGR1 HNRNPU IFT54 MYT1L QSER1 RBM41 TTLL12 ZNF585B

Weak evidence from HITS-CLIP, PMID 23313552 (1):
ZBTB44

Weak evidence from HITS-CLIP, PMID 23824327 (106):
- ARIH1 (ariadne RBR E3 ubiquitin protein ligase 1)
- ARK2C (arkadia (RNF111) C-terminal like ring finger ubiquitin ligase 2C)
- ATXN1L (ataxin 1 like)
- BRPF3 (bromodomain and PHD finger containing 3)
- C11orf87 (chromosome 11 open reading frame 87)
- C1D (C1D nuclear receptor corepressor)
- C2CD2L (C2CD2 like)
- C8orf82 (chromosome 8 open reading frame 82)
- CCDC18 (coiled-coil domain containing 18)
- CD84 (CD84 molecule)
- CHD1 (chromodomain helicase DNA binding protein 1)
- COMMD2 (COMM domain containing 2)
- CTNNBIP1 (catenin beta interacting protein 1)
- CYP2U1 (cytochrome P450 family 2 subfamily U member 1)
- DCLK3 (doublecortin like kinase 3)
- DR1 (down-regulator of transcription 1)
- EFNA5 (ephrin A5)
- ELOVL4 (ELOVL fatty acid elongase 4)
- ERP44 (endoplasmic reticulum protein 44)
- FAM217B (family with sequence similarity 217 member B)
- FAM9C (family with sequence similarity 9 member C)
- FFAR4 (free fatty acid receptor 4)
- FRRS1L (ferric chelate reductase 1 like)
- FSD1L (fibronectin type III and SPRY domain containing 1 like)
- FSHB (follicle stimulating hormone subunit beta)
- GALNT8 (polypeptide N-acetylgalactosaminyltransferase 8)
- GDF7 (growth differentiation factor 7)
- GGT6 (gamma-glutamyltransferase 6)
- GNAQ (G protein subunit alpha q)
- GORAB (golgin, RAB6 interacting)
- GPM6B (glycoprotein M6B)
- GRIN2B (glutamate ionotropic receptor NMDA type subunit 2B)
- GUCA1B (guanylate cyclase activator 1B)
- H2AX (H2A.X variant histone)
- HAPSTR1 (HUWE1 associated protein modifying stress responses)
- HAS2 (hyaluronan synthase 2)
- HHIPL1 (HHIP like 1)
- HINFP (histone H4 transcription factor)
- HSD3B1 (hydroxy-delta-5-steroid dehydrogenase, 3 beta- and steroid delta-isomerase 1)
- IGFBP5 (insulin like growth factor binding protein 5)
- IKZF5 (IKAROS family zinc finger 5)
- INIP (INTS3 and NABP interacting protein)
- INTU (inturned planar cell polarity protein)
- IRF2BP2 (interferon regulatory factor 2 binding protein 2)
- ITPRIPL1 (ITPRIP like 1)
- KAT14 (lysine acetyltransferase 14)
- KCNN3 (potassium calcium-activated channel subfamily N member 3)
- KIF26B (kinesin family member 26B)
- KLRD1 (killer cell lectin like receptor D1)
- LONRF2 (LON peptidase N-terminal domain and ring finger 2)
- LRP2BP (LRP2 binding protein)
- LYRM7 (LYR motif containing 7)
- NOX5 (NADPH oxidase 5)
- NPRL3 (NPR3 like, GATOR1 complex subunit)
- NR2C2 (nuclear receptor subfamily 2 group C member 2)
- NTM (neurotrimin)
- OMA1 (OMA1 zinc metallopeptidase)
- OR9Q1 (olfactory receptor family 9 subfamily Q member 1)
- OTOG (otogelin)
- PARVB (parvin beta)
- PGBD4 (piggyBac transposable element derived 4)
- PIP4K2A (phosphatidylinositol-5-phosphate 4-kinase type 2 alpha)
- PLIN1 (perilipin 1)
- POLD3 (DNA polymerase delta 3, accessory subunit)
- POLR1A (RNA polymerase I subunit A)
- PPIC (peptidylprolyl isomerase C)
- PPIL2 (peptidylprolyl isomerase like 2)
- PPP1R16B (protein phosphatase 1 regulatory subunit 16B)
- PPT1 (palmitoyl-protein thioesterase 1)
- PRRC2A (proline rich coiled-coil 2A)
- PRRC2B (proline rich coiled-coil 2B)
- RBM23 (RNA binding motif protein 23)
- RGS6 (regulator of G protein signaling 6)
- RMDN1 (regulator of microtubule dynamics 1)
- SCARB1 (scavenger receptor class B member 1)
- SCYL3 (SCY1 like pseudokinase 3)
- SIK3 (SIK family kinase 3)
- SIX1 (SIX homeobox 1)
- SLC1A2 (solute carrier family 1 member 2)
- SLC25A20 (solute carrier family 25 member 20)
- SLC25A25 (solute carrier family 25 member 25)
- SLC25A32 (solute carrier family 25 member 32)
- SLC35B3 (solute carrier family 35 member B3)
- SLC38A9 (solute carrier family 38 member 9)
- SLC8A1 (solute carrier family 8 member A1)
- SLFN12L (schlafen family member 12 like)
- SP140L (SP140 like nuclear body protein)
- SPPL3 (signal peptide peptidase like 3)
- SRSF2 (serine and arginine rich splicing factor 2)
- SRSF7 (serine and arginine rich splicing factor 7)
- ST6GALNAC3 (ST6 N-acetylgalactosaminide alpha-2,6-sialyltransferase 3)
- STAT1 (signal transducer and activator of transcription 1)
- SVEP1 (sushi, von Willebrand factor type A, EGF and pentraxin domain containing 1)
- TACC1 (transforming acidic coiled-coil containing protein 1)
- TAOK1 (TAO kinase 1)
- TBCA (tubulin folding cofactor A)
- TLR6 (toll like receptor 6)
- TMEM242 (transmembrane protein 242)
- TMEM248 (transmembrane protein 248)
- TRIM65 (tripartite motif containing 65)
- TRMT9B (tRNA methyltransferase 9B (putative))
- UBA6 (ubiquitin like modifier activating enzyme 6)
- UBE4B (ubiquitination factor E4B)
- VANGL2 (VANGL planar cell polarity protein 2)
- ZMAT4 (zinc finger matrin-type 4)
- ZNF277 (zinc finger protein 277)

Weak evidence from HITS-CLIP, PMID 27418678 (1):
OS9

Weak evidence from PAR-CLIP, PMID 21572407 (4):
- ADIPOR2 (adiponectin receptor 2)
- FAM229B (family with sequence similarity 229 member B)
- FOXC1 (forkhead box C1)
- GSG1 (germ cell associated 1)

Weak evidence from PAR-CLIP, PMID 22012620 (7):
SREK1IP1, DCDC2, ICMT, SRSF10, ZNF326, NELFE, STK4

Weak evidence from PAR-CLIP, PMID 22100165 (2):
- FAXC (failed axon connections homolog, metaxin like GST domain containing)
- SLC7A6OS (solute carrier family 7 member 6 opposite strand)

Weak evidence from PAR-CLIP, PMID 23446348 (4):
PRDX3 NNT MTHFD2 DCAF4L1

Weak evidence from PAR-CLIP, PMID 23592263 (4):
- REL (REL proto-oncogene, NF-kB subunit)
- PXK (PX domain containing serine/threonine kinase like)
- SFXN4 (sideroflexin 4)
- IVNS1ABP (influenza virus NS1A binding protein)

Weak evidence from PAR-CLIP, PMID 26701625 (4):
DNAJB14 MTUS1 RHOC SETD1B

Weak evidence from PAR-CLIP, PMID 27292025 (4):
COTL1, HCCS, KLF7, ZNF747
